ZNF608 (Homo sapiens): relations recorded in Comparative Toxicogenomics Database
Pathway Commons computed the links between genes from records about chemicals. Many just mean that two genes share a chemical or a treatment in the cited papers.

ZNF608 has its expression controlled by NOG [PMID 27188386]; PPARA [PMID 19710929].
ZNF608 is affected by (+)-catechin [PMID 24763279]; 17beta-estradiol [PMID 23019147]; 2,3,7,8-tetrachlorodibenzodioxine [PMID 20106945, 21632981]; 4,4'-sulfonyldiphenol [PMID 31601247]; Arsenic [PMID 25304211]; BKM120 [PMID 36139627]; FR900359 [PMID 37730182]; N(alpha)-methyl-L-tryptophan [PMID 31054353]; Resveratrol [PMID 23557933]; S-(1,2-dichlorovinyl)-L-cysteine [PMID 35811015]; acrolein [PMID 32699268]; aflatoxin B1 [PMID 27153756]; all-trans-retinoic acid [PMID 21934132]; alpha-pinene [PMID 32699268]; aristolochic acid A [PMID 33212167]; arsenite(3-) [PMID 23974009]; benzo[a]pyrene [PMID 27901495]; benzo[a]pyrene diol epoxide I [PMID 20382639]; bisphenol A [PMID 29275510, 31601247]; cisplatin [PMID 27392435]; cyclosporin A [PMID 20106945, 27989131]; dorsomorphin [PMID 27188386]; doxorubicin [PMID 29803840]; formaldehyde [PMID 28937961]; fulvestrant [PMID 31601247].
ZNF608 is affected by methylmercury chloride [PMID 27188386, 28001369]; nickel sulfate [PMID 22714537]; ozone [PMID 32699268]; paracetamol [PMID 29067470]; pirinixic acid [PMID 19710929]; potassium chromate [PMID 22714537]; propanal [PMID 26079696]; quercetin [PMID 21632981]; silicon dioxide [PMID 25895662]; sodium arsenite [PMID 22714537]; sotorasib [PMID 36139627]; sulforaphane [PMID 26833863]; temozolomide [PMID 31758290]; trametinib [PMID 36139627]; trichostatin A [PMID 24935251, 26272509, 27188386]; tris(2-butoxyethyl) phosphate [PMID 29024780]; valproic acid [PMID 23179753, 26272509, 27188386, 29154799]; volatile organic compound [PMID 32699268]; vorinostat [PMID 27188386].